EC 2.7.1.208: protein-Npi-phosphohistidine-maltose phosphotransferase (BRENDA)
Reaction: [protein]-Npi-phospho-L-histidine + maltose[side 1] = [protein]-L-histidine + maltose 6'-phosphate[side 2]
Class: Transferases > Transferring phosphorus-containing groups > Phosphotransferases with an alcohol group as acceptor
Synonyms: EIImal, enzyme IIMal, MalP, MalT, maltose permease, maltose PTS, maltose PTS permease, maltose transporter, PtsG
KEGG pathways: Starch and sucrose metabolism

Webb, A.J.; Homer, K.A.; Hosie, A.H. A phosphoenolpyruvate-dependent phosphotransferase system is the principal maltose transporter in Streptococcus mutans (2007), J. Bacteriol., 189, 3322-3327.
Organisms: Streptococcus mutans, Streptococcus mutans UA159
Natural substrates and products: the enzyme also contributes to maltotriose uptake [Streptococcus mutans, Streptococcus mutans UA159]; [protein]-Npi-phospho-L-histidine + maltose[side 1] -> [protein]-L-histidine + maltose 6'-phosphate[side 2] [Streptococcus mutans, Streptococcus mutans UA159]
Inhibitors (-): D-fructose (a 40fold excess of unlabeled D-fructose reduces maltose uptake to about 30-40% of the control rate) [Streptococcus mutans]; D-galactose (a 40fold excess of unlabeled galactose reduces maltose uptake to about 30-40% of the control rate) [Streptococcus mutans]; D-glucose (a 40fold excess of unlabeled D-glucose reduces maltose uptake to about 60-70% of the control rate) [Streptococcus mutans]; D-mannose (a 40fold excess of unlabeled D-mannose reduces mannose uptake to about 30-40% of the control rate) [Streptococcus mutans]; maltose (a 40fold excess of unlabeled maltose reduces maltose uptake to 5% of the control rate) [Streptococcus mutans]; maltotetraose (a 40fold excess of unlabeled maltotetraose reduces maltose uptake to about 60-70% of the control rate) [Streptococcus mutans]; maltotriose (a 40fold excess of unlabeled maltotriose reduces maltose uptake to about 30-40% of the control rate) [Streptococcus mutans]; not inhibited by isomaltose [Streptococcus mutans]; raffinose (a 40fold excess of unlabeled raffinose reduces maltose uptake to about 60-70% of the control rate) [Streptococcus mutans]; sucrose (a 40fold excess of unlabeled sucrose reduces maltose uptake to about 60-70% of the control rate) [Streptococcus mutans]
Names used: EIImal [Streptococcus mutans]; MalT [Streptococcus mutans]; maltose permease [Streptococcus mutans]; maltose transporter [Streptococcus mutans]; PtsG [Streptococcus mutans]

Tangney, M.; Winters, G.; Mitchell, W. Characterization of a maltose transport system in Clostridium acetobutylicum ATCC 824 (2001), J. Ind. Microbiol. Biotechnol., 27, 298-306.
Organisms: Clostridium acetobutylicum
Protein: malP (Q93Q02)
Natural substrates and products: [protein]-Npi-phospho-L-histidine + maltose[side 1] -> [protein]-L-histidine + maltose 6'-phosphate[side 2]
Localisation: membrane
Subunits: x * 49977, calculated from amino acid sequence
Molecular weight: 49977 Da (x * 49977, calculated from amino acid sequence)
Names used: enzyme IIMal; MalP; maltose PTS

Sauvageot, N.; Mokhtari, A.; Joyet, P.; Budin-Verneuil, A.; Blancato, V.S.; Repizo, G.D.; Henry, C.; Pikis, A.; Thompson, J.; Magni, C.; Hartke, A.; Deutscher, J. Enterococcus faecalis uses a phosphotransferase system permease and a host colonization-related ABC transporter for maltodextrin uptake (2017), J. Bacteriol., 199, e00878-16 .
Organisms: Enterococcus faecalis, Enterococcus faecalis JH2-2
Natural substrates and products: [protein]-Npi-phospho-L-histidine + maltose[side 1] -> [protein]-L-histidine + maltose 6'-phosphate[side 2] [Enterococcus faecalis, Enterococcus faecalis JH2-2]; [protein]-Npi-phospho-L-histidine + maltotriose[side 1] -> [protein]-L-histidine + maltotriose 6''-phosphate[side 2] [Enterococcus faecalis, Enterococcus faecalis JH2-2]
Function: malfunction (an enzyme mutant exhibits significantly reduced growth on maltose and maltotriose) [Enterococcus faecalis]
Localisation: membrane [Enterococcus faecalis]
Names used: EIICBAMal [Enterococcus faecalis]; MalT [Enterococcus faecalis]; maltose-PTS transporter [Enterococcus faecalis]; maltose-specific permease [Enterococcus faecalis]